A compound

Properties:
* Formula: C16H19N5O10S
* Exact mass: 473.0853
* Mol weight: 473.42

This compound is S-(2,4-Dinitrophenyl)glutathione.
KEGG compound C11175

Cross-references:
* CAS: 26289-39-4
* PubChem: 13357
* ChEBI: 8927
* PDB-CCD: GDN[PDBj]
* NIKKAJI: J371.897B
